Aggregated β-amyloid interacts with fibrinogen

Organism: Homo sapiens
Source: Reactome R-HSA-9936686

Fibrinogen and fibrin, proteins typically confined to the bloodstream, can accumulate in the brain's extravascular space due to blood-brain barrier disruptions associated with various neurological conditions. In the brain, fibrinogen or fibrin can co-aggregate with amyloid beta (Aβ) peptides (APP(672-711), APP(672-713)) - a hallmark of Alzheimer's disease - potentially leading to the formation of abnormal blood clots that are more resistant to fibrinolysis. This process may contribute to the vascular pathology observed in Alzheimer's disease patients.
.
References, PMID: 27389717, 38621133, 21098282, 28661939, 24821909

Parent pathway: Defects of Coagulation cascade

Steps (the source gives no order; links and order are inferred where one step's product is used by another):

Reaction 1: Lecanemab binds amyloid β protein (APP) protofibrils
Aβ:Zn2+ aggregates + BAN-2401 (12202) → lecanemab:Aβ protofibrils
Compartment: extracellular region
Lecanemab, a humanized monoclonal antibody, selectively targets aggregated species of β-amyloid (Aβ) peptides in Alzheimer's disease (AD) (Johannesson M et al., 2024). By binding to β-amyloid fibrils, lecanemab prevents the formation of β-amyloid:fibrinogen complexes, which contribute to abnormal clot formation and impaired fibrinolysis in AD (Cortes-Canteli M et al., 2010; Singh PK et al., 2024). By normalizing fibrinolysis, lecanemab helps reduce vascular damage and restore proper blood flow in AD.
Where:
  Aβ:Zn2+ aggregates = complex of Zn2+, Beta amyloid fibril
  lecanemab:Aβ protofibrils = complex of Aβ:Zn2+ aggregates, BAN-2401 (12202)
References, PMID: 38621133, 20547128, 38906341
Leads to: step 2

Reaction 2: fibrinogen binds β-amyloid fibril:Zn2+
Aβ:Zn2+ aggregates + Fibrinogen → fibrinogen:β-amyloid fibril:Zn2+
Compartment: extracellular region
Inhibited by: lecanemab:Aβ protofibrils (active unit: BAN-2401 (12202))
The interaction between amyloid beta (Aβ) peptide aggregates and fibrin or fibrinogen results in the formation of abnormal blood clots that are more stable and resistant to fibrinolysis. This process may contribute to the vascular pathology observed in Alzheimer's disease. The Aβ peptides described here are APP(672-711) and APP(672-713).
Where:
  Fibrinogen = complex of 2 FGA(20-866), 2 FGB(31-491), 2 FGG
  fibrinogen:β-amyloid fibril:Zn2+ = complex of Aβ:Zn2+ aggregates, Fibrinogen
References, PMID: 27389717, 38621133, 21098282, 28661939, 24821909

Genes (4): 12202, FGA, FGB, FGG